nicotinate degradation III

Organisms with evidence: Eubacterium barkeri
Source: MetaCyc
The source copy stores no step order; order and directions below are inferred from shared metabolites.

Reactions in order:
1. nicotinate + H2O + NADP+ => 6-hydroxynicotinate + NADPH + H+ (EC 1.17.1.5; RXN-7637)
   enzyme: nicotinate hydroxylase [Eubacterium barkeri], encoded by ndhL (Q0QLF2) + ndhM (Q0QLF1) + ndhF (Q0QLF4) + ndhS (Q0QLF3); cofactors: Se-Mo-molybdopterin cytosine dinucleotide, Fe2+, FAD
2. 6-hydroxynicotinate + 2 reduced ferredoxin [iron-sulfur] cluster + 2 H+ => 6-oxo-1,4,5,6-tetrahydronicotinate + 2 oxidized ferredoxin [iron-sulfur] cluster (EC 1.3.7.1; 6-HYDROXYNICOTINATE-REDUCTASE-RXN)
   enzyme: 6-hydroxynicotinate reductase [Eubacterium barkeri], encoded by hnr (Q0QLF7); inhibited by o-phenanthroline, 2,2'-dipyridyl
3. 6-oxo-1,4,5,6-tetrahydronicotinate + 2 H2O => (S)-2-formylglutarate + ammonium (EC 3.5.2.18; 3.5.2.18-RXN)
   enzyme: enamidase [Eubacterium barkeri], encoded by ena (Q0QLE9); cofactors: Fe2+, Zn2+
4. (S)-2-formylglutarate + NADH + H+ => (S)-2-hydroxymethylglutarate + NAD+ (EC 1.1.1.291; 1.1.1.291-RXN)
   enzyme: 2-(hydroxymethyl)glutarate dehydrogenase [Eubacterium barkeri], encoded by hgd (Q0QLF5)
5. (S)-2-hydroxymethylglutarate => 2-methyleneglutarate + H2O (RXN-7640)
   no enzyme is linked to this step in the database
6. 2-methyleneglutarate => (R)-3-methylitaconate (EC 5.4.99.4; 2-METHYLENEGLUTARATE-MUTASE-RXN)
   enzyme: 2-methyleneglutarate mutase [Eubacterium barkeri], encoded by mgm (Q59268); cofactors: adenosylcobalamin; inhibited by (S)-malate (competitive), mesaconate (competitive), succinate (competitive), itaconate (competitive), iodoacetamide, (E)-glutaconate (noncompetitive), citrate (noncompetitive)
7. (R)-3-methylitaconate => dimethylmaleate (EC 5.3.3.6; METHYLITACONATE-DELTA-ISOMERASE-RXN)
   enzyme: 3-methylitaconate Δ-isomerase [Eubacterium barkeri], encoded by mii (Q0QLE6); inhibited by glutathione disulfide, iodoacetate, iodoacetamide, p-chloromercuriphenylsulfonate
8. dimethylmaleate + H2O <=> (2R,3S)-2,3-dimethylmalate (EC 4.2.1.85; DIMETHYLMALEATE-HYDRATASE-RXN)
   enzyme: dimethylmaleate hydratase [Eubacterium barkeri], encoded by dmdA (Q0QLE2) + dmdB (Q0QLE1); cofactors: Fe2+; inhibited by N-ethylmaleimide, 5,5'-dithio-bis-2-nitrobenzoate
9. (2R,3S)-2,3-dimethylmalate => propanoate + pyruvate (EC 4.1.3.32; 23-DIMETHYLMALATE-LYASE-RXN)
   enzyme: 2,3-dimethylmalate lyase [Eubacterium barkeri], encoded by dml (Q0QLE4); cofactors: Mg2+; inhibited by EDTA, iodoacetate, cystamine, propionic anhydride

Genes (12): ndhL, ndhM, ndhF, ndhS, hnr, ena, hgd, mgm, mii, dmdA, dmdB, dml

Identifier: PWY-5055
Pathway class: Nicotinate Degradation
Part of: superpathway of nicotinate degradation
Expected taxonomic range: Bacillota
References: PMID 16894175, 3550408, 4075828, 8840783, 6489933, 4332128, 14157025, 4553843

Summary:
Nicotinate (niacin, vitamin B3, 3-pyridinecarboxylate) is a pyridine ring-containing compound. Microorganisms have multiple ways of degrading pyridine and its derivatives, and degradation of these compounds is relevant to both biological and industrial processes. The degradation of nicotinate by both aerobic and anaerobic organisms involves the initial formation of 6-hydroxynicotinate, but the pathways diverge after that. Among aerobic organisms, the pathways in Pseudomonas and Bacillus niacini are shown in MetaCyc pathways nicotinate degradation I, and nicotinate degradation II, respectively. An anaerobic pathway for nicotinate degradation in Eubacterium barkeri (previously knowns as Clostridium barkeri) is shown here ([PMID 4553843] and reviewed in [PMID 8840783, 3550408, 4075828]). This anaerobic fermentation pathway results in the formation of equimolar amounts of propionate, acetate, carbon dioxide and ammonia [PMID 4553843]. The acetate and carbon dioxide are thought to be derived from pyruvate [PMID 4332128], as indicated by the pathway link.

The first reaction is ring hydroxylation, resulting in the formation of 6-hydroxynicotinate (sometimes shown in its 6-oxo tautomeric form) [PMID 3550408, 4553843]. The next reaction is ring reduction. The following three reactions have been elucidated by the discovery of two chiral intermediates and three enzymes [PMID 16894175]. These investigators also cloned the entire gene cluster encoding the nicotinate fermentation enzymes in Eubacterium barkeri. The enamidase is a bifunctional hydrolase that produces the chiral 2-formylglutarate and ammonia. This compound is then reduced to the chiral (S)-2-hydroxymethylglutarate. The next reaction is probably catalyzed by the product of gene hmd, predicted to be 2-(hydroxymethyl)glutarate dehydratase based on amino acid sequence similarity to bacterial [4Fe-4S]-containing serine dehydratases [PMID 16894175]. A vitamin B12 coenzyme-dependent mutase catalyzes a key rearrangement to form 2-methylene-3-methylsuccinate (methylitaconate). A reaction involving double bond migration results in the formation of dimethylmaleate. Hydration and cleavage reactions produce propionate and pyruvate. There is evidence that degradation of pyruvate via a ferredoxin-linked process, with acetyl-CoA and acetyl phosphate intermediates, results in ATP generation and the formation of acetate and carbon dioxide [PMID 4332128, 6489933]. Reviewed in [PMID 8840783, 4075828].
